Target: APOA5
Organism: Homo sapiens
Identifier: Q6Q788
Protein name: Apolipoprotein A-V

Regulation collected from pathway and interaction resources:
- HNF4A (Hepatocyte nuclear factor 4-alpha) acts on APOA5 [SPIKE; PMID 16051671]
- Signalling regulators without a cited paper, each activates APOA5: PPARA, RXRA, RXRB, RXRG [Wang]
- PPARA (Peroxisome proliferator-activated receptor alpha) induces transcription of APOA5 [ExTRI, KEGG, NTNU.Curated, TRRUST, DoRothEA confidence A; PMID 12709436, 15781255, 16448983, 16570166]
- USF1 (Upstream stimulatory factor 1) induces transcription of APOA5 [DoRothEA-A, ExTRI, ORegAnno, TRRUST, DoRothEA confidence A; PMID 15684402, 15941710, 18572192, 20054229]
- RORA (Nuclear receptor ROR-alpha) induces transcription of APOA5 [ExTRI, HOCOMOCO, TRRUST, DoRothEA confidence C; PMID 15781255, 15790933, 16448983]
- USF2 (Upstream stimulatory factor 2) induces transcription of APOA5 [ExTRI, TRRUST, DoRothEA confidence D; PMID 15684402, 15941710, 18572192]
- NR1H3 (Oxysterols receptor LXR-alpha) induces transcription of APOA5 [NTNU.Curated; PMID 15317819, 19496086]
- PPARGC1A (Peroxisome proliferator-activated receptor gamma coactivator 1-alpha) induces transcription of APOA5 [NTNU.Curated, SIGNOR, TRRUST; PMID 16051671, 16891307]
- SREBF1 (Sterol regulatory element-binding protein 1) represses transcription of APOA5 [ExTRI, GEREDB, NTNU.Curated, TRRUST, DoRothEA confidence D; PMID 15317819, 16448983]
- HNF4A (Hepatocyte nuclear factor 4-alpha) induces transcription of APOA5 [ARACNe-GTEx, ExTRI, NTNU.Curated, PAZAR, DoRothEA confidence D; PMID 16051671]
- NCOA1 (Nuclear receptor coactivator 1) induces transcription of APOA5 [SIGNOR; PMID 16891307]
- NR4A1 (Nuclear receptor subfamily 4immunitygroup A member 1) induces transcription of APOA5 [ExTRI, NTNU.Curated; PMID 20059973]
- Transcription factors without a cited paper, each regulates transcription of APOA5: RXRA, RXRB [JASPAR, KEGG, DoRothEA confidence C]; RXRG [HOCOMOCO, JASPAR, KEGG, DoRothEA confidence C]
- hsa-miR-485-5p targets the mRNA of APOA5 [miRTarBase; PMID 24387992]

Intercellular roles and location: ecm, extracellular, intracellular, secreted